Curated chemical-gene interactions, Comparative Toxicogenomics Database
Organism: Homo sapiens

Interactions in context:
- [cassine co-treated with the compound] results in decreased expression of CCND1 mRNA (PMID 26616281)
- [cassine co-treated with the compound] results in decreased phosphorylation of MAPK1 protein (PMID 26616281)
- [cassine co-treated with the compound] results in decreased phosphorylation of MAPK3 protein (PMID 26616281)

Effects on cell and tissue processes:
- [cassine co-treated with the compound] results in decreased cell population proliferation, in Brain, Cell Line, Tumor (PMID 26616281)
- [cassine co-treated with the compound] results in decreased cell population proliferation, in Hep G2 Cells (PMID 26616281)
- [cassine co-treated with the compound] results in decreased cell population proliferation, in MCF-7 Cells (PMID 26616281)
- [cassine co-treated with the compound] results in decreased cell population proliferation, in Lung, Cell Line, Tumor (PMID 26616281)
- [cassine co-treated with the compound] results in decreased cell population proliferation, in Breast, Cell Line, Tumor (PMID 26616281)
- [cassine co-treated with the compound] results in increased negative regulation of mitotic cell cycle, in Hep G2 Cells (PMID 26616281)

Compound: spectaline (MeSH C480880)
